ZHX2 (zinc fingers and homeoboxes 2)
Homo sapiens, OmniPath curated transcription factor targets

Targets, with the resources that list them (4):
- AFP (alpha fetoprotein): CollecTRI, DoRothEA, ExTRI, GEREDB, TRRUST; PMID 10673330, 18194454, 19273305, 23837980
- CCNA2 (cyclin A2): CollecTRI, DoRothEA, ExTRI, TRRUST; PMID 22406477
- CCNE1 (cyclin E1): CollecTRI, DoRothEA, ExTRI, TRRUST; PMID 22406477
- HNF1A (HNF1 homeobox A): CollecTRI, DoRothEA, TRRUST; PMID 18194454
